Pathway figure: Regulation of PGC-1A—this schematic represents the relationship between nutrition, circadian clock and other regulatory factors involved in post-translational modification of PGC-1A and its consequent impact on metabolic genes and aging
Paper: Nature’s Timepiece—Molecular Coordination of Metabolism and Its Impact on Aging. Andrea Bednářová, et al. Int J Mol Sci. 2013 Feb;14(2):3026-3049. PMC3588029, F3
Automatic matches of the figure's words to Homo sapiens gene names (unchecked): CLOCK, NAMPT, YY1, SIRT1, GSK3B
Automatic matches of the figure's words to Mus musculus gene names (unchecked): Clock, tor, Nampt, Yy1, Sirt1, Gsk3b

Caption: Regulation of PGC-1α—this schematic represents the relationship between nutrition, circadian clock and other regulatory factors involved in post-translational modification of PGC-1α and its consequent impact on metabolic genes and aging. Nutritional availability impacts the circadian clock - when energy is replete, TOR results in transcriptional regulation of PGC-1α through transcription factor YY1 (see text for details). The serine threonine kinase AKT (a key component of insulin signaling pathway) has an inhibitory effect (negative regulator) on PGC-1α. In energy deficient situations, AMPK has an inhibitory effect on TOR thus inducing PGC-1α and increased mitochondrial biogenesis. SIRT1 has a stimulatory deacetylation effect on PGC-1α under conditions of fasting and oxidative stress and helps accumulate it in the nucleus. Both TOR and AKT feed-back on the circadian clock and regulate it as a pacemaker. The nutrient sensitive kinase GSK3β targets PGC-1α for proteasomal mediated degradation and is a function of oxidative stress response. PGC-1α by its transcriptional activity plays an important role in the expression and activity of many metabolic genes which impact longevity.
